# hypothetical protein (PA3087)

Organism: Pseudomonas aeruginosa PAO1
Location: Cytoplasmic
Specific function: hydrolase activity